A lipid-related gene of Rattus norvegicus (LIPID MAPS Proteome Database).

EC Number: 2.3.1.225
Catalytic Activity: Palmitoyl-CoA + [protein]-L-cysteine = [protein]-S-palmitoyl-L-cysteine + CoA.
Enzyme Regulation: Inhibited by 2-bromopalmitate.
Function: Palmitoyltransferase specific for GAP43 and DLG4/PSD95
Ptm: Autopalmitoylated
Similarity: Belongs to the DHHC palmitoyltransferase family
Similarity: Contains 1 DHHC-type zinc finger
Subcellular Location: Membrane ; Multi-pass membrane protein .
GO function: protein-cysteine S-palmitoyltransferase activity (IEA); zinc ion binding (IEA)
GO process: establishment of protein localization (IEA); protein palmitoylation (IEA); synaptic vesicle maturation (IEA)
GO component: extracellular vesicular exosome (IEA); Golgi apparatus (IEA); integral component of membrane (IEA)
Domains: Zinc finger, DHHC-type, palmitoyltransferase

Together, these records describe Zdhhc15, zinc finger, DHHC-type containing 15 (Rattus norvegicus).